# Syncephalastrum racemosum Drug Metabolism (SMP0128688)

Organism: Homo sapiens
Category: Metabolite Pathway / Metabolic

## Compounds and other labels in the diagram
Amino acids; Protein